MNXR159452: Glycosyltransferase III LPS core synthesis glucosyl 1 3 glucosyl 1 4 alanyl 2 galactosyl 1 3Hep1 heptosyl 1 3 heptosyl 1 5 kdo2 lipidA

Reaction: Glucosyl 1 4 alanyl 2 galactosyl 1 3Hep1 heptosyl 1 3 heptosyl 1 5 kdo2 lipidA + UDP-alpha-D-glucose = Glucosyl 1 3 glucosyl 1 4 alanyl 2 galactosyl 1 3Hep1 heptosyl 1 3 heptosyl 1 5 kdo2 lipidA + UDP
Not balanced or not checked.
Compounds:
- Glucosyl 1 4 alanyl 2 galactosyl 1 3Hep1 heptosyl 1 3 heptosyl 1 5 kdo2 lipidA (MNXM1092990; biggM:galagalicore_kt)
- UDP-alpha-D-glucose (MNXM1364019; chebi:58885), C15H22N2O17P2, charge -2, SMILES O=C1C=CN([C@@H]2O[C@H](COP(=O)([O-])OP(=O)([O-])O[C@H]3O[C@H](CO)[C@@H](O)[C@H](O)[C@H]3O)[C@@H](O)[C@H]2O)C(=O)N1
- Glucosyl 1 3 glucosyl 1 4 alanyl 2 galactosyl 1 3Hep1 heptosyl 1 3 heptosyl 1 5 kdo2 lipidA (MNXM1093027; biggM:ggalagalicore_kt)
- UDP (MNXM1102128; chebi:58223), C9H11N2O12P2, charge -3, SMILES O=C1C=CN([C@@H]2O[C@H](COP(=O)([O-])OP(=O)([O-])[O-])[C@@H](O)[C@H]2O)C(=O)N1

The same reaction in each source database:
- BiGG LPSGTR3_kt (Glycosyltransferase III LPS core synthesis glucosyl 1 3 glucosyl 1 4 alanyl 2 galactosyl 1 3Hep1 heptosyl 1 3 heptosyl 1 5 kdo2 lipidA): H+ + UDP C9H11N2O12P2 + Glucosyl  1  3 glucosyl  1  4  alanyl   2  galactosyl  1 3Hep1  heptosyl  1 3  heptosyl  1 5  kdo2 lipidA = UDPglucose + Glucosyl  1  4  alanyl   2  galactosyl  1 3Hep1  heptosyl  1 3  heptosyl  1 5  kdo2 lipidA
